N-acetylglucosamine--N-acetylmuramoyl-(tetrapeptide) diphospho-undecaprenol dimer with D,D cross-link (S. aureus) (cpd23307) in ModelSEED biochemistry

formula C248H402N55O98P2R3, charge -2, mass 5552.0; SMILES *O[C@@H]1O[C@H](CO)[C@@H](O[C@@H]2O[C@H](CO)[C@@H](O[C@@H]3O[C@H](CO)[C@@H](O[C@@H]4O[C@H](CO)[C@@H](O*)[C@H](O)[C@H]4NC(C)=O)[C@H](O[C@H](C)C(=O)N[C@@H](C)C(=O)N[C@H](CCC(=O)N[C@@H](CCCCNC(=O)CNC(=O)CNC(=O)CNC(=O)CNC(=O)CNC(=O)[C@@H](C)NC(=O)[C@H](CCCCNC(=O)CNC(=O)CNC(=O)CNC(=O)CNC(=O)C[NH3+])NC(=O)CC[C@@H](NC(=O)[C@H](C)NC(=O)[C@@H](C)O[C@@H]4[C@@H](NC(C)=O)[C@H](O[C@H]5[C@H](O)[C@@H](NC(C)=O)[C@H](O[C@H]6[C@H](O[C@H](C)C(=O)N[C@@H](C)C(=O)N[C@H](CCC(=O)N[C@@H](CCCCNC(=O)CNC(=O)CNC(=O)CNC(=O)CNC(=O)C[NH3+])C(=O)N[C@H](C)C(=O)N[C@H](C)C(=O)[O-])C(N)=O)[C@@H](NC(C)=O)[C@@H](OP(=O)([O-])OP(=O)([O-])OC/C=C(/C)CC/C=C(/C)CC/C=C(/C)CC/C=C(/C)CC/C=C(/C)CC/C=C(/C)CC/C=C(/C)CC/C=C(/C)CC/C=C(\C)CC/C=C(\C)CCC=C(C)C)O[C@@H]6CO)O[C@@H]5CO)O[C@H](CO)[C@H]4O[C@@H]4O[C@H](CO)[C@@H](O*)[C@H](O)[C@H]4NC(C)=O)C(N)=O)C(=O)N[C@H](C)C(=O)N[C@H](C)C(=O)[O-])C(N)=O)[C@H]3NC(C)=O)[C@H](O)[C@H]2NC(C)=O)[C@H](O[C@H](C)C(=O)N[C@@H](C)C(=O)N[C@H](CCC(=O)N[C@@H](CCCCNC(=O)CNC(=O)CNC(=O)CNC(=O)CNC(=O)C[NH3+])C(=O)N[C@H](C)C(=O)N[C@H](C)C(=O)[O-])C(N)=O)[C@H]1NC(C)=O

Synonyms: a peptidoglycan with D,D cross-link (S. aureus)

MetaCyc CPD-12230

Formed in:
- 3 H2O + 2 [N-acetylglucosamine-N-acetylmuramoyl-L-alanyl-D-glutamyl-L-lysyl-(Gly5)-D-alanyl-D-alanine]2 diphospho-undecaprenyl <=> 4 D-Alanine + Bactoprenyl diphosphate + N-acetylglucosamine--N-acetylmuramoyl-(tetrapeptide) diphospho-undecaprenol dimer with D,D cross-link (S. aureus) (rxn21365, EC 3.4.16.4)
- 2 [N-acetylglucosamine-N-acetylmuramoyl-L-alanyl-D-glutamyl-L-lysyl-(Gly5)-D-alanyl-D-alanine]2 diphospho-undecaprenyl <=> D-Alanine + N-acetylglucosamine--N-acetylmuramoyl-(tetrapeptide) diphospho-undecaprenol dimer with D,D cross-link (S. aureus) (rxn44448)
- a peptidoglycan internal segment (S. aureus) + a nascent peptidoglycan (S. aureus) <=> D-Alanine + N-acetylglucosamine--N-acetylmuramoyl-(tetrapeptide) diphospho-undecaprenol dimer with D,D cross-link (S. aureus) (rxn59666)
Consumed in:
- H2O + N-acetylglucosamine--N-acetylmuramoyl-(tetrapeptide) diphospho-undecaprenol dimer with D,D cross-link (S. aureus) <=> Peptidoglycan-With-Cle-Pentagly-Bridges + a nascent peptidoglycan (S. aureus) (rxn58644)